Pathway: GMP biosynthesis
Organism: Campylobacter hominis (strain ATCC BAA-381 / DSM 21671 / CCUG 45161 / LMG 19568 / NCTC 13146 / CH001A)

Class: Purine metabolism

Sub-pathway: GMP from XMP (L-Gln route)
Step 1 of 1: GMP synthase [glutamine-hydrolyzing], gene guaA (CHAB381_0638), UniProt A7I131, EC 6.3.5.2
  XMP + L-glutamine + ATP + H2O = GMP + L-glutamate + AMP + diphosphate + 2 H(+) [RHEA:11680]
  Function: Catalyzes the synthesis of GMP from XMP.
  Evidence for the pathway: by sequence model
